Organism: Bacillus licheniformis (strain ATCC 14580 / DSM 13 / JCM 2505 / CCUG 7422 / NBRC 12200 / NCIMB 9375 / NCTC 10341 / NRRL NRS-1264 / Gibson 46)

Sub-pathway: 1,4-dihydroxy-2-naphthoate from chorismate
Step 2 of 7: 2-succinyl-5-enolpyruvyl-6-hydroxy-3-cyclohexene-1-carboxylate synthase, gene menD (BLi03222), UniProt Q65FT2, EC 2.2.1.9
  isochorismate + 2-oxoglutarate + H(+) = 5-enolpyruvoyl-6-hydroxy-2-succinyl-cyclohex-3-ene-1-carboxylate + CO2 [RHEA:25593]
  Cofactors: Mg(2+), Mn(2+), thiamine diphosphate
  Evidence for the pathway: by sequence model
Step 5 of 7: 2-succinylbenzoate--CoA ligase, gene menE (BLi03219), UniProt Q65FT5, EC 6.2.1.26
  2-succinylbenzoate + ATP + CoA = 2-succinylbenzoyl-CoA + AMP + diphosphate [RHEA:17009]
  Function: Converts 2-succinylbenzoate (OSB) to 2-succinylbenzoyl-CoA (OSB-CoA).
  Evidence for the pathway: by sequence model

Pathway: 1,4-dihydroxy-2-naphthoate biosynthesis (quinol/quinone metabolism) in Bacillus licheniformis (strain ATCC 14580 / DSM 13 / JCM 2505 / CCUG 7422 / NBRC 12200 / NCIMB 9375 / NCTC 10341 / NRRL NRS-1264 / Gibson 46).
